Organism: Homo sapiens

Regulation collected from pathway and interaction resources:
1. AR (Androgen receptor) regulates transcription of [this gene product] [HTRIdb; PMID 20610535]
2. Binding partners, no direction known: EXOSC3 [HINT, IntAct; PMID 20531386, 20531389, 23756462, 26496610, 33961781]

Intercellular roles and location: intracellular

Target: DIS3L
Identifier: Q8TF46
Protein name: DIS3-like exonuclease 1